butirosin biosynthesis

Source: MetaCyc pathway diagram

Identifier: PWY-7019

Processes:
1. glu + ATP + a 4-amino butanoyl-[BtrI L-glutamyl-carrier protein] => phosphate + a 4-(γ-L-glutamylamino)butanoyl-[BtrI L-glutamyl-carrier protein] + H+ + ADP
   catalysed by: BtrJ (needs or is activated by Mn2+, Mg2+)
2. O2 + a 4-(γ-L-glutamylamino)butanoyl-[BtrI L-glutamyl-carrier protein] + FMNH2 => H+ + a 4-(γ-L-glutamylamino)-(S)-2-hydroxy-butanoyl-[BtrI L-glutamyl-carrier protein] + FMN + H2O
   catalysed by: BtrO
3. ribostamycin + a 4-(γ-L-glutamylamino)-(S)-2-hydroxy-butanoyl-[BtrI L-glutamyl-carrier protein] => H+ + a BtrI [glutamyl-carrier protein] + γ-L-glutamyl-butirosin B
   catalysed by: BtrH
4. a BtrI [glutamyl-carrier protein] + ATP + glu => phosphate + an L-glutamyl-[BtrI L-glutamyl-carrier protein] + ADP
   catalysed by: BtrJ (needs or is activated by Mn2+, Mg2+)
5. H+ + an L-glutamyl-[BtrI L-glutamyl-carrier protein] => CO2 + a 4-amino butanoyl-[BtrI L-glutamyl-carrier protein]
   catalysed by: BtrK
6. γ-L-glutamyl-butirosin B => butirosin B + 5-oxo-L-proline
   catalysed by: BtrG
7. butirosin B => butirosin A
